PsrA regulon
Xanthomonas axonopodis pv. citri str. 306, RegPrecise 3

Biological process: Fatty acid degradation
Effector: Oleate
Regulator family: TetR
Regulator locus tag: XAC2014
Regulog: PsrA - Xanthomonadales
Regulator type: Transcription factor
Regulation mode: repressor
Size: 7 genes in 2 operons
Method: comparative genomics reconstruction; positions are relative to the first gene's start codon

Regulated operons:
- psrA-fadB-fadA. Site: ACTCAAACAATCGTTTGATT at -37 (score 5.6). Genes: psrA (XAC2014): Predicted transcriptional regulator for fatty acid degradation PsrA, TetR family; fadB (XAC2013): Enoyl-CoA hydratase (EC 4.2.1.17); fadA (XAC2012): 3-ketoacyl-CoA thiolase (EC 2.3.1.16).
- aroQ-bccP-XAC0531-accC. Site: TTTAAAACAATCGTTTTAAA at -96 (score 5.1). Genes: aroQ (XAC0533): 3-dehydroquinate dehydratase II (EC 4.2.1.10); bccP (XAC0532): Biotin carboxyl carrier protein of acetyl-CoA carboxylase; XAC0531: 23S RNA associated protein; accC (XAC0530): Biotin carboxylase of acetyl-CoA carboxylase (EC 6.3.4.14).
